Taf1b (MGI:MGI:109577)
GO-CAM causal activity model. Organism: Mus musculus.

Annotated activities:
- Taf1b acts causally upstream of or within transcription by RNA polymerase I [author statement supported by traceable reference: PMID 9050847]
- Taf1b has protein binding; input Taf1a [physical interaction: PMID 9050847]
- Taf1b has protein binding; input Tbp [physical interaction: PMID 9050847]
- Taf1b has protein binding; input Taf1c [physical interaction: PMID 9050847]
Other statements:
- Taf1b (part of RNA polymerase I transcription regulator complex) [author statement supported by traceable reference: PMID 9050847]